MNXR157760: UDP-GlcNAc:dolichyl-pyrophosphoryl-GlcNAc GlcNAc transferase

Reaction: PP-Dol(-a1)GlcNAc(4-b1)GlcNAc (MNXM1092693) + UDP (MNXM1102128) = PP-Dol(-a1)GlcNAc (MNXM1093416) + UDP-N-acetyl-alpha-D-glucosamine (MNXM1104529)
Not balanced or not checked.
Compounds:
- PP-Dol(-a1)GlcNAc(4-b1)GlcNAc (MNXM1092693; biggM:chito2pdpl)
- UDP (MNXM1102128; chebi:58223), C9H11N2O12P2, charge -3, SMILES O=C1C=CN([C@@H]2O[C@H](COP(=O)([O-])OP(=O)([O-])[O-])[C@@H](O)[C@H]2O)C(=O)N1
- PP-Dol(-a1)GlcNAc (MNXM1093416; biggM:nacglc2p)
- UDP-N-acetyl-alpha-D-glucosamine (MNXM1104529; chebi:57705), C17H25N3O17P2, charge -2, SMILES CC(=O)N[C@H]1[C@@H](OP(=O)([O-])OP(=O)([O-])OC[C@H]2O[C@@H](N3C=CC(=O)NC3=O)[C@H](O)[C@@H]2O)O[C@H](CO)[C@@H](O)[C@@H]1O

The same reaction in each source database:
- BiGG GLCNACT_c (UDP-GlcNAc:dolichyl-pyrophosphoryl-GlcNAc GlcNAc transferase): H+ + UDP C9H11N2O12P2 + PP-Dol(-a1)GlcNAc(4-b1)GlcNAc = UDP-N-acetyl-D-glucosamine + PP-Dol(-a1)GlcNAc
